MNXR206920: reaction in the MetaNetX namespace

Reaction: Sm (D18:1/23:0), Sphingomyelin [side 1] = Sm (D18:1/23:0), Sphingomyelin [side 2]
Mass and charge balanced. Transport between compartments.
Compounds:
- Sm (D18:1/23:0), Sphingomyelin (MNXM1560758; vmhM:sphmyln18123_hs), C46H94N2O6P, charge 1, SMILES CCCCCCCCCCCCCC=CC(O)C(COP(=O)(O)OCC[N+](C)(C)C)N=C(O)CCCCCCCCCCCCCCCCCCCCCC

The same reaction in each source database:
- VMH SPHMYLN18123_hs_SECt: Sm (D18:1/23:0), Sphingomyelin [cytosol] => Sm (D18:1/23:0), Sphingomyelin [extracellular]
- VMH SPHMYLN18123_hs_t1: Sm (D18:1/23:0), Sphingomyelin [extracellular] => Sm (D18:1/23:0), Sphingomyelin [cytosol]
